Arrb2-CALCRL-RAMP1 complex
Organism: Mammalia
Source: CORUM 5.0

Subunits:
1. Arrb2
2. CALCRL
3. RAMP1